# NRP1-VEGFD complex, heparin dependent

Organism: Homo sapiens
Source: CORUM
Cell line: HDMVEC cells
Purification: affinity chromatography technology
Reference: PMID 16816121

VEGFC and VEGFD, both interact with NRP2 and NRP1, VEGF-C in a heparin-independent and VEGF-D in a heparin-dependent manner. This suggests a mechanism by which NRP2 functions in the development of the lymphatic vasculature.

Subunits (2):
- NRP1 (neuropilin 1): Neuropilin-1
- VEGFD (vascular endothelial growth factor D): Vascular endothelial growth factor D

Functions: angiogenesis; receptor-mediated endocytosis; cell surface receptor protein tyrosine kinase signaling pathway; transport vesicle; vascular endothelial growth factor signaling pathway
